Organism: Bacteria and Archaea
Source: COG database 2024

Orthologous groups:
- LysA: Diaminopimelate decarboxylase (COG0019; category amino acid transport and metabolism; PMID 12637582, 26921318; PDB 1D7K)
- Asd: Aspartate-semialdehyde dehydrogenase (COG0136; category amino acid transport and metabolism; PDB 1BRM)
- LysX: Glutathione synthase, LysX or RimK-type ligase, ATP-grasp superfamily (COG0189; category amino acid transport and metabolism, coenzyme transport and metabolism, translation, ribosomal structure and biogenesis, secondary metabolites biosynthesis, transport and catabolism; PDB 1GLV)
- DapF: Diaminopimelate epimerase (COG0253; category amino acid transport and metabolism; PDB 1BWZ)
- DapB: 4-hydroxy-tetrahydrodipicolinate reductase (COG0289; category amino acid transport and metabolism; PMID 29684280; PDB 1ARZ)
- DapA: 4-hydroxy-tetrahydrodipicolinate synthase/N-acetylneuraminate lyase (COG0329; category amino acid transport and metabolism, cell wall/membrane/envelope biogenesis; PMID 27574185; PDB 2R91)
- MetL1: Aspartate kinase (COG0527; category amino acid transport and metabolism; PDB 2CDQ)
- ARO8: DNA-binding transcriptional regulator, MocR family, contains an aminotransferase domain (COG1167; category transcription, amino acid transport and metabolism; PDB 2R2N)
- AbgB: Metal-dependent amidase/aminoacylase/carboxypeptidase (COG1473; category general function prediction only; PMID 17307853; PDB 3RAM)
- Lys9: Saccharopine dehydrogenase, NADP-dependent (COG1748; category amino acid transport and metabolism; PDB 1E5L)
- DapD: Tetrahydrodipicolinate N-succinyltransferase (COG2171; category amino acid transport and metabolism; PDB 3BXY)
- Lys2b: Thioester reductase domain of alpha aminoadipate reductase Lys2 and NRPSs (COG3320; category secondary metabolites biosynthesis, transport and catabolism; PDB 5MSP)

Pathway or functional system: Lysine biosynthesis
